Kinetic measurements of one enzymatic reaction
Candida intermedia: aldehyde reductase (EC 1.1.1.21). Source: Multiple forms of xylose reductase in Candida intermedia: comparison of their functional properties using quantitative structure-activity relationships, steady-state kinetic analysis, and pH studies (PMID 14690376).
  - forward direction; rate law Michaelis-Menten; pH 7, 25 °C; Km(2-Deoxy-D-ribose) 3.8e-05 M, concentration(NADPH) 0.00022 M, kcat/Km(2-Deoxy-D-ribose) 3.68e+04 M^-1 s^-1, kcat 1.4 s^-1
Cryptococcus flavus: aldehyde reductase (EC 1.1.1.21).
  - forward direction; rate law Michaelis-Menten; recombinant; pH 7, 25 °C; kcat/Km(2-Deoxy-D-ribose) 4.7e+04 M^-1 s^-1, concentration(NADPH) 0.00022 M, kcat 2.5 s^-1, Km(2-Deoxy-D-ribose) 5.3e-05 M

Reaction: H+ + NADPH + 2-Deoxy-D-ribose <-> NADP+ + 2-Deoxy-D-ribitol (SABIO-RK)
MetaNetX Reaction: MNXR133473